5-Dehydro-2-deoxy-D-gluconate (cpd02446) in ModelSEED biochemistry

formula C6H9O6, charge -1, mass 177.0; SMILES O=C([O-])C[C@@H](O)[C@H](O)C(=O)CO; InChIKey UCYNJPYWOSFBAT-CVYQJGLWSA-M

Synonyms: 2-Deoxy-5-keto-D-gluconic acid; 2-Deoxy-D-threo-hex-5-ulosonic acid; 2-deoxy-5-dehydro-D-gluconate; 2-deoxy-5-keto-D-gluconate; 2-deoxy-5-keto-D-gluconic acid; 2-deoxy-D-threo-hex-5-ulosonate; DKH

KEGG C03932, C06892; MetaCyc CPD-827; ChEBI 16669; BiGG d5kg

Formed in:
- 5-Deoxy glucuronic acid <=> 5-Dehydro-2-deoxy-D-gluconate (rxn39904, EC 5.3.1.30)
Consumed in:
- ATP + 5-Dehydro-2-deoxy-D-gluconate <=> ADP + H+ + DKHP (rxn03023, EC 2.7.1.92)
- H+ + 5-Dehydro-2-deoxy-D-gluconate => H2O + DKDI (rxn44677)